Source: MetaCyc pathway diagram

Processes:
1. GGPP => (-)-ent-copalyl diphosphate
   catalysed by: CPS [chloroplast]; ent-kaurene synthase; ent-copalyl diphosphate synthase
2. (-)-ent-copalyl diphosphate => diphosphate + ent-kaurene
   catalysed by: AtKS [chloroplast]; ent-kaurene synthase B

The pathway described above is: ent-kaurene biosynthesis I

Identifier: PWY-5032
